Auditory and visual behavior enabled by med11 Drer
Organism: Danio rerio
Type: Gene Ontology causal activity model

Activities:
1. activity of med11 [mutant phenotype: PMID 36001086]
   is causally upstream of or within visual behavior [mutant phenotype: PMID 36001086]

2. activity of med11 [mutant phenotype: PMID 36001086]
   is causally upstream of or within auditory behavior [mutant phenotype: PMID 36001086]

Gene products: med11